# CD226
Organism: Homo sapiens
Protein name: CD226 antigen

Receptors in cell-cell communication lists:
NECTIN2 (Nectin-2): listed by Baccin 2019 (via LIANA), CellChatDB (via LIANA), CellPhoneDB v5, Cellinker (via LIANA), NicheNet v1, NicheNet v2, OmniPath ligrecextra, connectomeDB2020; adhesion-adhesion; plasma membrane ligand; predicted; PMID 15607800, 24440149, 12913096, 21982860, 15536144, 15039383, 30759143
PVR (Poliovirus receptor): listed by CellChatDB (via LIANA), Cellinker (via LIANA), ConnectomeDB2025, NicheNet v1, NicheNet v2, connectomeDB2020; most lists have ligand and receptor the other way round; plasma membrane ligand; predicted; PMID 15607800
ITGAL+ITGB2: listed by Baccin 2019 (via LIANA)
ITGB2 (Integrin beta-2): listed by NicheNet v1; most lists have ligand and receptor the other way round; predicted
MCAM (Cell surface glycoprotein MUC18): listed by NicheNet v2
TIGIT (T-cell immunoreceptor with Ig and ITIM domains): listed by NicheNet v1; predicted